Anxa13, annexin A13 (Rattus norvegicus)
=======================================

Lipid-related gene in the LIPID MAPS Proteome Database (LMP013493). Gene ID 362915. UniProt D3ZHD1.

Alternate names: annexin A13;
Map Location: 7q33
Similarity: Belongs to the annexin family
Similarity: Contains 4 annexin repeats
Similarity: Contains annexin repeats
GO function: calcium-dependent phospholipid binding (IEA); calcium ion binding (IEA); phosphatidylglycerol binding (IEA); phosphatidylserine binding (IEA)
GO component: extracellular space (IEA); extracellular vesicular exosome (IEA)
Domains: Annexin; Annexin repeat, conserved site; AnnexinXIII; Annexin_repeat